Osteoclast signaling
Bos taurus pathway, WikiPathways WP1007
This pathway was inferred from Homo sapiens pathway WP12 with a 100.0% conversion rate.
Classified as: osteoclast; signaling pathway pertinent to development; signaling pathway

Interactions (the order is not curated; it follows the arrows of the diagram):
1. H⁺ -> GPR68
2. GPR68 -> Osteoclast activation
3. TNFRSF11B -| TNFSF11
4. TNFSF11 -> TNFRSF11A
5. TNFRSF11A -> AIMP2
6. TNFRSF11A -> MAPK8
7. IL6 -> IFNAR1
8. CTSK -> CTSK
9. ACP5 -> ACP5
10. H⁺ -> H⁺
11. Ca²⁺ -> Ca²⁺
12. Na⁺ -> Na⁺

Also drawn, without a connecting line: 2xPDGFB complex; TRPV5; ATP6V1G1; INTB3 (ITGB3); SLC9A1; SPP1; Pi

Genes and proteins (16): TNFRSF11B, PDGFB, TRPV5, TNFSF11, AIMP2, ACP5, CTSK, IL6, SLC9A1, ATP6V1G1, MAPK8, TNFRSF11A, IFNAR1, ITGB3, GPR68, SPP1

Metabolites: Ca²⁺, H⁺, Pi, Na⁺

Diagram labels: PDGF-BB complex; Osteoclast; Bone